Tanezumab (USAN/INN)
KEGG drug D09387
Also called: Tanezumab (genetical recombination) (JAN)

## Properties
  Formula: C6464H9942N1706O2026S46
  Exact mass: 145353.4530
  Mol weight: 145443.39
  Type: Monoclonal antibody

## Efficacy
  Analgesic, Anti-nerve growth factor antibody

## Targets
  NGF

## Classification
  Anatomical Therapeutic Chemical (ATC) classification > N NERVOUS SYSTEM > N02 ANALGESICS > N02B OTHER ANALGESICS AND ANTIPYRETICS > N02BG Other analgesics and antipyretics > N02BG12 Tanezumab
  Target-based classification of drugs > Signaling molecules and receptors > Cytokines > Growth factors (RTK-binding) > NGF

## Comment
  Treatment of pain
  ATC code: N02BG12

## Cross-references
  CAS: 880266-57-9
  PubChem: 96026067
